thiodicarb
Heliothis virescens, Comparative Toxicogenomics Database, MeSH C027971

Interactions in context:
- ABCB1 protein results in decreased susceptibility to thiodicarb (PMID 8898877)
- ABCB1 protein results in increased export of and results in decreased susceptibility to thiodicarb (PMID 8644124)
- Quinidine inhibits the reaction [ABCB1 protein results in decreased susceptibility to thiodicarb] (PMID 8898877)
- Quinidine inhibits the reaction [ABCB1 protein results in increased export of and results in decreased susceptibility to thiodicarb] (PMID 8644124)
